Phospholipid metabolism in Escherichia coli O9:H4 (strain HS)

Class: Lipid metabolism

Member: Phosphate acyltransferase, gene plsX (EcHS_A1212), UniProt A7ZZ47, EC 2.3.1.274
  a fatty acyl-[ACP] + phosphate = an acyl phosphate + holo-[ACP] [RHEA:42292]
  Location: Cytoplasm
  Function: Catalyzes the reversible formation of acyl-phosphate (acyl-PO(4)) from acyl-[acyl-carrier-protein] (acyl-ACP). This enzyme utilizes acyl-ACP as fatty acyl donor, but not acyl-CoA.
  Evidence for the pathway: by sequence model
Member: Glycerol-3-phosphate acyltransferase, gene plsY (EcHS_A3237), UniProt A8A4L4, EC 2.3.1.15, 2.3.1.n5
  sn-glycerol 3-phosphate + an acyl-CoA = a 1-acyl-sn-glycero-3-phosphate + CoA [RHEA:15325]
  a fatty acyl-[ACP] + sn-glycerol 3-phosphate = a 1-acyl-sn-glycero-3-phosphate + holo-[ACP] [RHEA:42300]
  Location: Cell inner membrane; Multi-pass membrane protein
  Function: Catalyzes the transfer of an acyl group from acyl-ACP to glycerol-3-phosphate (G3P) to form lysophosphatidic acid (LPA). This enzyme can also utilize acyl-CoA as fatty acyl donor, but not acyl-PO(4).
  Evidence for the pathway: by sequence model
